RNA-Seq analysis reveals new evidence for inflammation-related changes in aged kidney
RNA-Seq analysis reveals new evidence for inflammation-related changes in aged kidney. Daeui Park, et al. Oncotarget. 2016 May 24;7(21):30037-30048. PMC5058662, Figure 3

Based on the gene set enrichment result of up-regulated genes during aging, we analyzed the integrated expression of genes and pathways. We found that the Toll-like receptors (TLRs) family and TLR signaling-related genes were up-regulated during aging. Up-regulation of NF-κB and FOS/JUN through TLR2 (2.3-fold) and TLR4 (2.1-fold) was observed for up-regulation of inflammation-related genes that function in the pro-inflammation effect (IL-1β, IL-6, IL-12, and TNFα) and chemotactic genes (CCL3 and CD5), as well as T-cell stimulation related genes (CD40, CD80, CD86, CXCL9, CXCL10, and CXCL11). These data support that pro-inflammatory genes, cytokines, and chemokines were overexpressed through the TLR signaling pathway, leading to chronic inflammation in aged rats. We describe the expression concentration of genes related to TLR signaling pathway in and .

Possible Homo sapiens genes, matched automatically to the figure's text: TNF, IL1B, IL6, TLR2, AKT1, AKT2, AKT3, JUN, TLR4, CCL5, CCL4, CCL3, FOS, CD80, CD86, CD40
